Zinc (part 2 of 4)
Rattus norvegicus, Comparative Toxicogenomics Database, MeSH D015032

- Zinc inhibits the reaction [Pentetic Acid promotes the reaction [Triiodothyronine promotes the reaction [Tretinoin results in increased expression of GH1 mRNA]]] (PMID 10720163)
- Zinc inhibits the reaction [Pentetic Acid promotes the reaction [Triiodothyronine results in increased expression of GH1 mRNA]] (PMID 10720163)
- Zinc inhibits the reaction [Zinc deficiency results in decreased expression of GPLD1 mRNA] (PMID 16140947)
- [Selenium co-treated with Zinc] inhibits the reaction [[Lead co-treated with Cadmium co-treated with Mercury co-treated with Arsenic] results in increased expression of GPT protein] (PMID 37676925)
- [Zinc co-treated with Selenium co-treated with Acetylcysteine] inhibits the reaction [dimethyl mercury results in increased activity of GPT protein] (PMID 20688495)
- [Zinc co-treated with Selenium] inhibits the reaction [Streptozocin results in increased expression of GPT protein] (PMID 32233808)
- Zinc inhibits the reaction [Glyphosate results in increased expression of GPT protein] (PMID 25067936)
- Zinc inhibits the reaction [[Lead co-treated with Cadmium co-treated with Mercury co-treated with Arsenic] results in increased expression of GPT protein] (PMID 37676925)
- [Zinc co-treated with Selenium] inhibits the reaction [Streptozocin results in decreased expression of GPX4 protein] (PMID 32233808)
- [Zinc co-treated with Selenium] inhibits the reaction [Streptozocin results in decreased expression of GPX5 protein] (PMID 32233808)
- [Zinc co-treated with ifenprodil] results in decreased activity of GRIN2B protein (PMID 16822975)
- 6-hydroxy-2,5,7,8-tetramethylchroman-2-carboxylic acid inhibits the reaction [Zinc results in decreased expression of GRK1 protein] (PMID 16799065)
- Metipranolol inhibits the reaction [Zinc results in decreased expression of GRK1 protein] (PMID 16799065)
- GSK3B protein promotes the reaction [[Zinc co-treated with pyrithione] results in increased phosphorylation of MAPT protein] (PMID 17098228)
- [Zinc co-treated with pyrithione] results in increased phosphorylation of and results in increased activity of GSK3B protein (PMID 17098228)
- [Calcium co-treated with Zinc] affects the reaction [monoisoamyl-2,3-dimercaptosuccinate affects the reaction [sodium arsenite results in decreased activity of GSR protein]] (PMID 24184500)
- [Calcium co-treated with Zinc] affects the reaction [sodium arsenite results in decreased activity of GSR protein] (PMID 24184500)
- Zinc affects the reaction [sodium arsenite results in decreased activity of GSR protein] (PMID 24184500)
- Zinc inhibits the reaction [Indomethacin results in decreased activity of GSR protein] (PMID 12566098)
- Zinc inhibits the reaction [Streptozocin results in decreased activity of GSR protein] (PMID 31009641)
- [Zinc Sulfate results in increased abundance of Zinc] inhibits the reaction [Streptozocin results in decreased activity of GSR protein] (PMID 32864810)
- [Zinc Sulfate results in increased abundance of Zinc] which results in decreased activity of GSR protein (PMID 32864810)
- IL1A protein promotes the reaction [Zinc deficiency results in increased expression of GUCA2B protein] (PMID 12514266)
- [Zinc deficiency co-treated with IL1A protein] results in increased expression of GUCA2B mRNA (PMID 12514266)
- [[sodium arsenite results in increased abundance of Arsenic] which co-treated with Zinc deficiency] results in increased expression of H2AX protein (PMID 31542844)
- [Zinc results in decreased expression of HEPH protein] which results in decreased uptake of Iron (PMID 16614402)
- Zinc inhibits the reaction [Zinc deficiency results in increased expression of HMGB2 mRNA] (PMID 16140947)
- Zinc inhibits the reaction [Zinc deficiency results in increased expression of HMGB2 protein] (PMID 16140947)
- [[sodium arsenite results in increased abundance of Arsenic] which co-treated with Zinc deficiency] results in increased expression of HMOX1 mRNA (PMID 31542844)
- [Taurine binds to Zinc] inhibits the reaction [Doxorubicin results in decreased expression of HMOX1 mRNA] (PMID 26335259)
- [Taurine binds to Zinc] which results in decreased expression of HMOX1 mRNA (PMID 26335259)
- [Taurine binds to Zinc] which results in increased expression of HMOX1 protein (PMID 26335259)
- Zinc deficiency inhibits the reaction [[sodium arsenite results in increased abundance of Arsenic] which results in increased expression of HMOX1 mRNA] (PMID 31542844)
- [Zinc Sulfate results in increased abundance of Zinc] inhibits the reaction [Sodium Benzoate results in decreased expression of HMOX1 protein] (PMID 39106537)
- Zinc inhibits the reaction [Zinc deficiency results in increased expression of HPGD mRNA] (PMID 19111725)
- Zinc inhibits the reaction [lead acetate binds to HSPA5 protein] (PMID 10702365)
- Zinc inhibits the reaction [Zinc deficiency results in increased expression of IDI1 mRNA] (PMID 16140947)
- Zinc inhibits the reaction [Zinc deficiency results in increased expression of IFIT2 mRNA] (PMID 19111725)
- Zinc inhibits the reaction [Zinc deficiency results in increased expression of IFIT3 mRNA] (PMID 19111725)
- [alpha-Tocopherol co-treated with beta Carotene co-treated with Ascorbic Acid co-treated with Zinc co-treated with Sodium Selenite] results in decreased expression of IGFBP5 mRNA (PMID 23859036)
- [IL1A protein co-treated with Zinc deficiency] results in increased expression of NOS2 protein (PMID 9278552)
- IL1A protein inhibits the reaction [Zinc deficiency results in decreased expression of MT1A mRNA] (PMID 9278552, 9649590)
- IL1A protein promotes the reaction [Zinc deficiency results in increased expression of NOS2 mRNA] (PMID 9278552)
- [Zinc deficiency co-treated with IL1A protein] results in increased expression of NOS2 mRNA (PMID 12514266)
- Zinc deficiency inhibits the reaction [IL1A protein results in increased expression of MT1A mRNA] (PMID 12514266)
- Paraquat promotes the reaction [Zinc results in increased expression of IL1B protein] (PMID 32060784)
- [[Taurine binds to Zinc] which co-treated with poly(N-vinylpyrrolidine)] results in decreased expression of IL1B protein (PMID 27501764)
- Zinc inhibits the reaction [[efavirenz co-treated with Lamivudine co-treated with Tenofovir] results in increased expression of IL1B protein] (PMID 36309141)
- Zinc promotes the reaction [Paraquat results in increased expression of IL1B protein] (PMID 32060784)
- [Zinc Sulfate results in increased abundance of Zinc] inhibits the reaction [Sodium Benzoate results in increased expression of IL1B protein] (PMID 36265761, 39106537)
- [Lipopolysaccharides co-treated with Thymic Factor, Circulating co-treated with Zinc] results in increased secretion of IL6 protein (PMID 12639846)
- Paraquat promotes the reaction [Zinc results in increased expression of IL6 protein] (PMID 32060784)
- [Selenium co-treated with Zinc] inhibits the reaction [[Lead co-treated with Cadmium co-treated with Mercury co-treated with Arsenic] results in increased expression of IL6 protein] (PMID 37676925)
- [Thymic Factor, Circulating co-treated with Zinc] results in increased secretion of IL6 protein (PMID 12639846)
- [Zinc binds to Curcumin] inhibits the reaction [Ethanol results in increased expression of IL6 mRNA] (PMID 22465177)
- Zinc inhibits the reaction [[Lead co-treated with Cadmium co-treated with Mercury co-treated with Arsenic] results in increased expression of IL6 protein] (PMID 37676925)
- Zinc promotes the reaction [Paraquat results in increased expression of IL6 protein] (PMID 32060784)
- 7-nitroindazole inhibits the reaction [[INS1 protein co-treated with Glucose] results in increased transport of Zinc] (PMID 18545258)
- [INS1 protein co-treated with Glucose] results in increased transport of Zinc (PMID 18545258)
- [sodium arsenite results in increased abundance of Arsenic] inhibits the reaction [Zinc deficiency results in increased expression of INS1 mRNA] (PMID 31542844)
- [sodium arsenite results in increased abundance of Arsenic] inhibits the reaction [Zinc deficiency results in increased secretion of INS1 protein] (PMID 31542844)
- [valyl-histidyl-threonyl-aspartamide binds to Zinc] results in increased activity of [INS1 protein binds to INS1 protein binds to INS1 protein binds to INS1 protein binds to INS1 protein binds to INS1 protein] (PMID 19463741)
- [[valyl-histidyl-threonyl-aspartamide binds to Zinc] results in increased activity of [INS1 protein binds to INS1 protein binds to INS1 protein binds to INS1 protein binds to INS1 protein binds to INS1 protein]] which results in decreased abundance of C-Peptide (PMID 19463741)
- [[valyl-histidyl-threonyl-aspartamide binds to Zinc] results in increased activity of [INS1 protein binds to INS1 protein binds to INS1 protein binds to INS1 protein binds to INS1 protein binds to INS1 protein]] which results in decreased abundance of Glucose (PMID 19463741)
- [Zinc co-treated with INS1 protein] results in increased phosphorylation of INSR protein (PMID 1321133)
- [Zinc co-treated with INS1 protein] results in increased phosphorylation of IRS4 protein (PMID 1321133)
- Zinc inhibits the reaction [Glucose results in increased secretion of INS1 protein] (PMID 15919803)
- Zinc inhibits the reaction [Zinc deficiency results in increased expression of IVL mRNA] (PMID 19111725)
- Zinc inhibits the reaction [Zinc deficiency results in increased expression of KLK10 mRNA] (PMID 19111725)
- Zinc inhibits the reaction [Zinc deficiency results in increased expression of KPNA2 mRNA] (PMID 16140947)
- Zinc inhibits the reaction [Zinc deficiency results in increased expression of KRT14 mRNA] (PMID 16140947)
- Zinc inhibits the reaction [Zinc deficiency results in increased expression of KRT14 protein] (PMID 16140947)
- [LEPR gene mutant form results in increased susceptibility to Ethanol] which results in decreased abundance of Zinc (PMID 15475485)
- Zinc affects the reaction [Zinc deficiency results in decreased expression of LIPF mRNA] (PMID 16140947)
- [Zinc co-treated with Selenium] inhibits the reaction [Streptozocin results in increased expression of MAP1LC3B protein] (PMID 32233808)
- Zinc inhibits the reaction [Diethylhexyl Phthalate results in decreased phosphorylation of MAP2K1 protein] (PMID 35841924)
- Zinc inhibits the reaction [Diethylhexyl Phthalate results in decreased phosphorylation of MAP2K2 protein] (PMID 35841924)
- N,N'-diphenyl-4-phenylenediamine inhibits the reaction [Zinc results in increased phosphorylation of MAPK1 protein] (PMID 16960431)
- [[Taurine binds to Zinc] which co-treated with poly(N-vinylpyrrolidine)] results in decreased expression of MAPK1 protein modified form (PMID 27501764)
- U 0126 inhibits the reaction [Zinc results in increased phosphorylation of MAPK1 protein] (PMID 16960431)
- Zinc inhibits the reaction [cobaltous chloride results in increased phosphorylation of and results in increased activity of MAPK1 protein] (PMID 18375950)
- Zinc inhibits the reaction [Diethylhexyl Phthalate results in decreased phosphorylation of MAPK1 protein] (PMID 35841924)
- Zinc results in increased phosphorylation of and results in increased activity of MAPK1 protein (PMID 11331359, 16960431)
- N,N'-diphenyl-4-phenylenediamine inhibits the reaction [Zinc results in increased phosphorylation of MAPK3 protein] (PMID 16960431)
- U 0126 inhibits the reaction [Zinc results in increased phosphorylation of MAPK3 protein] (PMID 16960431)
- Zinc inhibits the reaction [cobaltous chloride results in increased phosphorylation of and results in increased activity of MAPK3 protein] (PMID 18375950)
- Zinc inhibits the reaction [Diethylhexyl Phthalate results in decreased phosphorylation of MAPK3 protein] (PMID 35841924)
- Zinc results in increased phosphorylation of and results in increased activity of MAPK3 protein (PMID 16960431)
- [Taurine binds to Zinc] inhibits the reaction [Doxorubicin results in increased expression of MAPK8 mRNA] (PMID 26335259)
- [Taurine binds to Zinc] inhibits the reaction [Doxorubicin results in increased phosphorylation of MAPK8 protein] (PMID 26335259)
- [[Taurine binds to Zinc] which co-treated with poly(N-vinylpyrrolidine)] results in decreased expression of MAPK8 protein modified form (PMID 27501764)
- [Taurine binds to Zinc] which results in decreased expression of MAPK8 mRNA (PMID 26335259)
- [Taurine binds to Zinc] inhibits the reaction [Doxorubicin results in increased phosphorylation of MAPK9 protein] (PMID 26335259)
- [[Taurine binds to Zinc] which co-treated with poly(N-vinylpyrrolidine)] results in decreased expression of MAPK9 protein modified form (PMID 27501764)
- [Zinc co-treated with pyrithione] results in increased phosphorylation of MAPT protein (PMID 17098228)
- Zinc inhibits the reaction [Zinc deficiency results in increased expression of MGP mRNA] (PMID 16140947)
- Zinc inhibits the reaction [Zinc deficiency results in increased expression of MIR21 mRNA] (PMID 22689922)
- Zinc inhibits the reaction [Zinc deficiency results in increased expression of MIR31 mRNA] (PMID 22689922)
- [alpha-Tocopherol co-treated with beta Carotene co-treated with Ascorbic Acid co-treated with Zinc co-treated with Sodium Selenite] results in decreased expression of MKI67 mRNA (PMID 23859036)
- [Zinc binds to Curcumin] inhibits the reaction [Acetic Acid results in increased expression of MMP9 mRNA] (PMID 23933360)
- Zinc inhibits the reaction [Indomethacin results in increased activity of MPO protein] (PMID 12566098)
- SLC30A1 protein promotes the reaction [[MT1 protein co-treated with MT2 protein] inhibits the reaction [SLC30A1 gene mutant form results in increased susceptibility to Zinc]] (PMID 15041749)
- [Zinc co-treated with Selenium] inhibits the reaction [Cadmium results in increased expression of MT1 mRNA] (PMID 20238111)
- Zinc deficiency inhibits the reaction [[sodium arsenite results in increased abundance of Arsenic] which results in increased expression of MT1 mRNA] (PMID 31542844)
- Zinc inhibits the reaction [Cadmium results in increased expression of MT1 mRNA] (PMID 20238111)
- 1-hydroxy-2-oxo-3,3-bis(2-aminoethyl)-1-triazene promotes the reaction [Zinc results in increased expression of MT1A mRNA] (PMID 11311571)
- [Butyrates co-treated with Zinc] results in increased expression of MT1A mRNA (PMID 1597404)
- [Folic Acid co-treated with Zinc] inhibits the reaction [Homocysteine results in decreased expression of MT1A mRNA] (PMID 19641857)
- Zinc affects the reaction [Zinc deficiency results in increased expression of MT1A mRNA] (PMID 16140947)
- Zinc affects the reaction [Zinc deficiency results in increased expression of MT1A protein] (PMID 16140947)
- [Zinc co-treated with Iron] results in increased expression of and affects the localization of MT1A protein (PMID 17241390)
- Zinc inhibits the reaction [Cadmium Chloride results in increased expression of MT1A mRNA] (PMID 20096345)
- Zinc inhibits the reaction [Homocysteine results in decreased expression of MT1A mRNA] (PMID 19641857)
- Zinc promotes the reaction [Butyrates results in increased expression of MT1A protein] (PMID 1597404)
- Zinc promotes the reaction [Daunorubicin results in increased expression of MT1A mRNA] (PMID 12204545)
- Zinc promotes the reaction [Daunorubicin results in increased expression of MT1A protein] (PMID 12204545)
- Zinc promotes the reaction [Streptozocin results in increased expression of MT1A mRNA] (PMID 19369054)
- Zinc results in increased expression of and affects the localization of MT1A protein (PMID 17241390)
- Zinc Sulfate inhibits the reaction [Zinc deficiency results in decreased expression of MT1A mRNA] (PMID 3609024)
- [[sodium arsenite results in increased abundance of Arsenic] which co-treated with Zinc deficiency] results in increased expression of MT2A mRNA (PMID 31542844)
- [Zinc co-treated with Iron] results in increased expression of and affects the localization of MT2A protein (PMID 17241390)
- Zinc deficiency inhibits the reaction [[sodium arsenite results in increased abundance of Arsenic] which results in increased expression of MT2A mRNA] (PMID 31542844)
- Zinc inhibits the reaction [Cadmium Chloride results in increased expression of MT2A] (PMID 20096345)
- Zinc results in increased expression of and affects the localization of MT2A protein (PMID 17241390)
- [MT3 protein binds to RAB3A protein] which results in decreased susceptibility to Zinc (PMID 15039103)
- MT3 protein results in decreased susceptibility to [Neurotoxins results in increased abundance of Zinc] (PMID 19453299)
- [Aluminum co-treated with Lead co-treated with Mercury co-treated with Manganese co-treated with Zinc] results in decreased expression of NFE2L2 protein (PMID 37415728)
- [Zinc co-treated with Selenium] inhibits the reaction [Streptozocin results in decreased expression of NFE2L2 protein] (PMID 32233808)
- [Zinc Sulfate results in increased abundance of Zinc] inhibits the reaction [Sodium Benzoate results in decreased expression of NFE2L2 mRNA] (PMID 36265761)
- [Zinc Sulfate results in increased abundance of Zinc] inhibits the reaction [Sodium Benzoate results in decreased expression of NFE2L2 protein] (PMID 39106537)
- [Aluminum co-treated with Lead co-treated with Mercury co-treated with Manganese co-treated with Zinc] results in decreased expression of NFKB1 protein (PMID 37415728)
- [Zinc binds to Curcumin] which affects the expression of NFKB1 mRNA (PMID 19589337)
- [Zinc Sulfate results in increased abundance of Zinc] inhibits the reaction [Sodium Benzoate results in increased expression of NFKB1 protein] (PMID 39106537)
- Zinc inhibits the reaction [Zinc deficiency results in increased expression of NPM1 mRNA] (PMID 16140947)
- Zinc inhibits the reaction [Cobalt binds to NR3C1 protein] (PMID 14640689)
- Zinc inhibits the reaction [Zinc deficiency results in decreased expression of NRTN mRNA] (PMID 16140947)
- Zinc inhibits the reaction [Zinc deficiency results in increased expression of OCM mRNA] (PMID 19111725)
- Zinc inhibits the reaction [Magnesium promotes the reaction [Enkephalin, Ala(2)-MePhe(4)-Gly(5)- binds to OPRD1 protein]] (PMID 2162496)
- Zinc inhibits the reaction [Manganese promotes the reaction [Enkephalin, Ala(2)-MePhe(4)-Gly(5)- binds to OPRD1 protein]] (PMID 2162496)
- Zinc inhibits the reaction [Enkephalin, Ala(2)-MePhe(4)-Gly(5)- binds to OPRM1 protein] (PMID 2162496)
- Zinc inhibits the reaction [Magnesium promotes the reaction [Enkephalin, Ala(2)-MePhe(4)-Gly(5)- binds to OPRM1 protein]] (PMID 2162496)
- Zinc inhibits the reaction [Manganese promotes the reaction [Enkephalin, Ala(2)-MePhe(4)-Gly(5)- binds to OPRM1 protein]] (PMID 2162496)
- Zinc inhibits the reaction [Zinc deficiency results in decreased expression of P2RX2 mRNA] (PMID 19111725)
- Zinc promotes the reaction [Adenosine Triphosphate results in increased activity of P2RX2 protein] (PMID 19793987)
- [Cadmium co-treated with Zinc] promotes the reaction [Adenosine Triphosphate results in increased activity of P2RX4 protein] (PMID 15629187)
- Copper inhibits the reaction [Zinc promotes the reaction [Adenosine Triphosphate results in increased activity of P2RX4 protein]] (PMID 10737610)
- Zinc promotes the reaction [Adenosine Triphosphate results in increased activity of P2RX4 protein] (PMID 10737610, 15629187, 19793987)
- 6-hydroxy-2,5,7,8-tetramethylchroman-2-carboxylic acid inhibits the reaction [Zinc results in decreased expression of PARP1 protein] (PMID 16799065)
- Metipranolol inhibits the reaction [Zinc results in decreased expression of PARP1 protein] (PMID 16799065)
- [[sodium arsenite results in increased abundance of Arsenic] which co-treated with Zinc deficiency] results in increased cleavage of PARP1 protein (PMID 31542844)
- Zinc inhibits the reaction [Diethylhexyl Phthalate results in decreased expression of PAX6 protein] (PMID 35841924)
- [alpha-Tocopherol co-treated with beta Carotene co-treated with Ascorbic Acid co-treated with Zinc co-treated with Sodium Selenite] results in decreased expression of PDGFRB mRNA (PMID 23859036)
- [alpha-Tocopherol co-treated with beta Carotene co-treated with Ascorbic Acid co-treated with Zinc co-treated with Sodium Selenite] results in decreased expression of PDGFRB protein (PMID 23859036)
- Zinc deficiency affects the reaction [[sodium arsenite results in increased abundance of Arsenic] which affects the expression of PDX1 mRNA] (PMID 31542844)
- Zinc inhibits the reaction [Zinc deficiency results in increased expression of PLAT mRNA] (PMID 19111725)
- Zinc inhibits the reaction [Zinc deficiency results in increased expression of PRSS35 mRNA] (PMID 19111725)
- Zinc inhibits the reaction [Zinc deficiency results in increased expression of PSAT1 mRNA] (PMID 16140947)
- Zinc inhibits the reaction [Zinc deficiency results in increased expression of PTGES mRNA] (PMID 19111725)
- Zinc inhibits the reaction [Zinc deficiency results in increased expression of PTGES protein] (PMID 19111725)
- Zinc inhibits the reaction [Streptozocin results in increased expression of PTGS2 mRNA] (PMID 31009641)
- Zinc inhibits the reaction [Zinc deficiency results in increased expression of PTGS2 mRNA] (PMID 15632379, 16140947)
- Zinc inhibits the reaction [Zinc deficiency results in increased expression of PTGS2 protein] (PMID 15632379, 16140947, 19111725)
- Zinc inhibits the reaction [Diethylhexyl Phthalate results in decreased expression of RBFOX3 protein] (PMID 35841924)
- Paraquat promotes the reaction [Zinc affects the localization of RELA protein] (PMID 32060784)
- [Thymic Factor, Circulating co-treated with Zinc] results in increased activity of RELA protein (PMID 12639846)
- Zinc inhibits the reaction [Streptozocin results in increased expression of RELA mRNA] (PMID 31009641)
- Zinc inhibits the reaction [Zinc deficiency results in increased expression of RELA protein] (PMID 19111725)
- Zinc promotes the reaction [Paraquat affects the localization of RELA protein] (PMID 32060784)
- Zinc inhibits the reaction [Zinc deficiency results in increased expression of RHOV mRNA] (PMID 19111725)
- Zinc inhibits the reaction [Zinc deficiency results in increased expression of S100A8 mRNA] (PMID 19111725)
- Zinc inhibits the reaction [Zinc deficiency results in increased expression of S100A8 protein] (PMID 19111725)
- Zinc inhibits the reaction [Zinc deficiency results in increased expression of S100A9 mRNA] (PMID 19111725)
- Zinc inhibits the reaction [Zinc deficiency results in increased expression of SCD1 mRNA] (PMID 16140947)
- Zinc inhibits the reaction [Zinc deficiency results in increased expression of SCGB1A1 mRNA] (PMID 19111725)
- Zinc inhibits the reaction [Zinc deficiency results in decreased expression of SELENBP1 mRNA] (PMID 16140947)
- Zinc inhibits the reaction [Zinc deficiency results in increased expression of SERPINB2 mRNA] (PMID 16140947)
- Zinc inhibits the reaction [Zinc deficiency results in increased expression of SERPINB3 mRNA] (PMID 19111725)
- Zinc inhibits the reaction [Zinc deficiency results in increased expression of SERPINB3 protein] (PMID 19111725)
- Zinc inhibits the reaction [Streptozocin results in increased expression of SERPINE1 protein] (PMID 19369054)
- Zinc inhibits the reaction [Zinc deficiency results in increased expression of SFTPC mRNA] (PMID 19111725)
- botulinum toxin type C analog inhibits the reaction [Zinc results in increased activity of SLC12A5 protein] (PMID 22441041)
- Calcium affects the reaction [Zinc results in increased activity of SLC12A5 protein] (PMID 22441041)
- Zinc inhibits the reaction [Zinc deficiency results in decreased expression of SLC15A1 mRNA] (PMID 19111725)
- bafilomycin A1 inhibits the reaction [SLC17A7 protein results in increased uptake of Zinc] (PMID 15860731)
- bafilomycin A1 inhibits the reaction [SLC30A3 protein promotes the reaction [SLC17A7 protein results in increased uptake of Zinc]] (PMID 15860731)
- SLC17A7 protein results in increased uptake of Zinc (PMID 15860731)
- SLC30A3 protein promotes the reaction [SLC17A7 protein results in increased uptake of Zinc] (PMID 15860731)
- Paraquat promotes the reaction [Zinc results in decreased expression of SLC18A2 protein] (PMID 32060784)
- Zinc promotes the reaction [Paraquat results in decreased expression of SLC18A2 protein] (PMID 32060784)
- Zinc inhibits the reaction [Streptozocin results in increased expression of SLC2A2 protein] (PMID 31009641)
- Pentetic Acid affects the reaction [SLC30A1 protein affects the transport of Zinc] (PMID 21775119)
- SLC30A1 mRNA results in decreased susceptibility to Zinc (PMID 9254680)
- SLC30A1 protein affects the transport of Zinc (PMID 21775119)
- SLC30A1 protein inhibits the reaction [SLC30A1 gene mutant form results in increased susceptibility to Zinc] (PMID 15041749, 15041749)
- SLC30A1 protein results in decreased susceptibility to Zinc (PMID 15378655)
- SLC30A1 results in decreased susceptibility to Zinc (PMID 7882967)
- SLC30A10 protein affects the abundance of Zinc (PMID 22427991)
- [SLC30A10 protein affects the abundance of Zinc] which affects the expression of TP53 protein (PMID 22427991)
- SLC30A2 protein affects the localization of and results in increased export of Zinc (PMID 20133611)
- SLC30A2 protein affects the localization of Zinc (PMID 20133611)
- [Zinc deficiency co-treated with Vitamin A deficiency] results in increased expression of SLC30A2 mRNA (PMID 12421840)
- [Fatty Acids, Omega-3 affects the expression of SLC30A3 protein] which affects the metabolism of Zinc (PMID 15883362)
- SLC30A3 protein affects the abundance of Zinc (PMID 22427991)
- [SLC30A3 protein affects the abundance of Zinc] which affects the expression of TP53 protein (PMID 22427991)
- SLC30A3 protein results in increased transport of Zinc (PMID 15883362)
- SLC30A8 protein affects the uptake of Zinc (PMID 19479076)
- Zinc inhibits the reaction [SLC31A1 protein results in increased import of Copper] (PMID 23123662)
- Cadmium inhibits the reaction [SLC39A10 protein results in increased uptake of Zinc] (PMID 16804107)
- Dicyclohexylcarbodiimide inhibits the reaction [SLC39A10 protein results in increased uptake of Zinc] (PMID 16804107)
- Iodoacetates inhibits the reaction [SLC39A10 protein results in increased uptake of Zinc] (PMID 16804107)
- Mercaptoethanol inhibits the reaction [SLC39A10 protein results in increased uptake of Zinc] (PMID 16804107)
- SLC39A10 protein results in increased uptake of Zinc (PMID 16804107)
- Iron inhibits the reaction [SLC39A8 protein results in increased import of Zinc] (PMID 22898811)
- SLC39A8 protein results in increased import of Zinc (PMID 22898811)
- Zinc inhibits the reaction [SLC39A8 protein results in increased import of Iron] (PMID 22898811)
- Paraquat promotes the reaction [Zinc results in increased expression of SLC6A3 protein] (PMID 32060784)
- Zinc promotes the reaction [Paraquat results in increased expression of SLC6A3 protein] (PMID 32060784)
